GEMM_RNA_motif regulon
Clostridium sp. SS2/1, RegPrecise 3

Biological process: Second messenger response
Effector: Cyclic diguanylate
Regulator family: RF01051
Regulog: GEMM_RNA_motif - Clostridiaceae
Regulator type: RNA regulatory element
Size: 3 genes in 3 operons
Method: comparative genomics reconstruction; positions are relative to the first gene's start codon

Regulated operons:
- CLOSS21_02742. Element: AAGATTCTAGGCAAA... at -173 (score 56.3). Genes: CLOSS21_02742: hypothetical protein.
- CLOSS21_01726. Element: ATTATTTTAAAGGCA... at -331 (score 70.5). Genes: CLOSS21_01726: hypothetical protein.
- CLOSS21_00843. Element: TTTATTCATAGGGCA... at -474 (score 75.9). Genes: CLOSS21_00843: hypothetical protein.
